# ath-miR397a

Organism: Arabidopsis thaliana
Source: miRTarBase

Repressed targets (3):
- LAC17, laccase 17: qRT-PCR (Functional MTI (Weak)), PMID 18408011
- LAC2, laccase 2: qRT-PCR (Functional MTI (Weak)), PMID 18408011
- IRX12, Laccase/Diphenol oxidase family protein: qRT-PCR (Functional MTI (Weak)), PMID 18408011
